4,5,8-trihydroxycasbene (cpd39144) in ModelSEED biochemistry

formula C20H32O3, charge 0; SMILES C/C1=C\CC(O)/C(C)=C/C(O)C(O)/C(C)=C/[C@@H]2[C@H](CC1)C2(C)C; InChIKey FXEXTSDJPOVBHU-WGRYBOCWSA-N

ChEBI 157602

Formed in:
- O2 + 4,8-dihydroxycasbene + reduced [NADPH--hemoprotein reductase] <=> H2O + H+ + 4,5,8-trihydroxycasbene + oxidized [NADPH--hemoprotein reductase] (rxn56223)
Consumed in:
- 2 NAD + 4,5,8-trihydroxycasbene <=> 2 NADH + 2 H+ + jolkinol C (rxn55902)